ACVR1C
Organism: Homo sapiens
Protein name: Activin receptor type-1C

Ligands in cell-cell communication lists:
1. INHBB (Inhibin beta B chain): listed by Baccin 2019 (via LIANA), CellCall (via LIANA), CellTalkDB, ConnectomeDB2025, EMBRACE (via LIANA), Guide to Pharmacology (via LIANA), LRdb, NicheNet v1, NicheNet v2, OmniPath ligrecextra, Qiao 2014, Ramilowski 2015, connectomeDB2020, iTALK; secreted ligand; inferred from the human pair; literature supported; predicted; stimulation; PMID 15196700
2. NODAL (Nodal homolog): listed by Baccin 2019 (via LIANA), CellCall (via LIANA), CellTalkDB, ConnectomeDB2025, EMBRACE (via LIANA), HPMR (via LIANA), LRdb, NicheNet v1, NicheNet v2, OmniPath ligrecextra, Ramilowski 2015, connectomeDB2020, iTALK; secreted ligand; literature supported; stimulation; PMID 12606401, 11485994, 15531507
3. TDGF1: listed by CellTalkDB, Cellinker (via LIANA), LIANA consensus, LRdb, NicheNet v1, NicheNet v2, Qiao 2014, Ramilowski 2015, iTALK; literature supported; predicted; growth factor; PMID 11485994
4. INHBA (Inhibin beta A chain): listed by CellCall (via LIANA), ConnectomeDB2025, Guide to Pharmacology (via LIANA), NicheNet v1, NicheNet v2, OmniPath ligrecextra, connectomeDB2020; secreted ligand; inferred from the human pair; predicted; stimulation; PMID 15196700
5. GDF11 (Growth/differentiation factor 11): listed by Cellinker (via LIANA), ConnectomeDB2025, LIANA consensus, NicheNet v1, NicheNet v2, Qiao 2014; inferred from the human pair; predicted; PMID 16845371
6. GDF1 (Embryonic growth/differentiation factor 1): listed by Guide to Pharmacology (via LIANA), NicheNet v1, NicheNet v2, OmniPath ligrecextra; predicted; stimulation
7. GDF3 (Growth/differentiation factor 3): listed by ConnectomeDB2025, Guide to Pharmacology (via LIANA), NicheNet v2, OmniPath ligrecextra; stimulation; PMID 18480259
8. CRIPTO (Protein Cripto): listed by ConnectomeDB2025, OmniPath ligrecextra; inferred from the human pair; PMID 11485994
9. GDF10 (Growth/differentiation factor 10): listed by Guide to Pharmacology (via LIANA), OmniPath ligrecextra; stimulation
10. GDF7 (Growth/differentiation factor 7): listed by Guide to Pharmacology (via LIANA), OmniPath ligrecextra; stimulation
11. GDF9 (Growth/differentiation factor 9): listed by Guide to Pharmacology (via LIANA), OmniPath ligrecextra; stimulation
12. INHA (Inhibin alpha chain): listed by Guide to Pharmacology (via LIANA), OmniPath ligrecextra; stimulation
13. INHBC (Inhibin beta C chain): listed by ConnectomeDB2025; PMID 35736809, 39283655
14. INHBE (Inhibin beta E chain): listed by ConnectomeDB2025; PMID 37523551, 38533769
15. LEFTY1 (Left-right determination factor 1): listed by NicheNet v1; predicted
16. LEFTY2 (Left-right determination factor 2): listed by NicheNet v1; predicted
17. MSTN (Growth/differentiation factor 8): listed by NicheNet v1; predicted
18. NTN1 (Netrin-1): listed by NicheNet v1; predicted
19. NTN3 (Netrin-3): listed by NicheNet v1; predicted
20. TGFB2 (Transforming growth factor beta-2 proprotein): listed by NicheNet v2
21. TGFB3 (Transforming growth factor beta-3 proprotein): listed by NicheNet v2